Protein lipoylation via endogenous pathway in Drosophila mojavensis (Fruit fly)

Class: Protein modification

Sub-pathway: protein N(6)-(lipoyl)lysine from octanoyl-[acyl-carrier-protein]
Step 2 of 2: Lipoyl synthase, mitochondrial, gene Las, UniProt B4KYY0, EC 2.8.1.8
  [[Fe-S] cluster scaffold protein carrying a second [4Fe-4S](2+) cluster] + N(6)-octanoyl-L-lysyl-[protein] + 2 oxidized [2Fe-2S]-[ferredoxin] + 2 S-adenosyl-L-methionine + 4 H(+) = [[Fe-S] cluster scaffold protein] + N(6)-[(R)-dihydrolipoyl]-L-lysyl-[protein] + 4 Fe(3+) + 2 hydrogen sulfide + 2 5'-deoxyadenosine + 2 L-methionine + 2 reduced [2Fe-2S]-[ferredoxin] [RHEA:16585]
  Cofactors: [4Fe-4S] cluster
  Location: Mitochondrion
  Function: Catalyzes the radical-mediated insertion of two sulfur atoms into the C-6 and C-8 positions of the octanoyl moiety bound to the lipoyl domains of lipoate-dependent enzymes, thereby converting the octanoylated domains into lipoylated derivatives.
  Evidence for the pathway: by sequence model
